MNXR132611: reaction in the MetaNetX namespace

Reaction: formaldehyde (MNXM1364673) + Histone H3-K4-[monomethyl]K9 (MNXM167928) + H2O2 (MNXM732620) = Histone H3-[monomethyl]K4-[monomethyl]K9 (MNXM167925) + O2 (MNXM735438) + H2O (WATER)
Not balanced or not checked.
EC numbers: 1.14.11

The same reaction in each source database:
- SABIO-RK 14084: H2O + O2 + Histone H3-[monomethyl]K4-[monomethyl]K9 = H2O2 + Formaldehyde + Histone H3-K4-[monomethyl]K9
